How IGFBP3 regulates THBS1 in epithelial ovarian cancer cells
IGFBP3 inhibits angiogenesis through intracellular regulation of THBS1 expression. Ho-Jun Shih, et al. Am J Cancer Res. 2020;10(6):1728-1744. PMC7339270, F5

Schematic model of how IGFBP3 regulates THBS1 in epithelial ovarian cancer cells. IGFBP3 is synthesized and secreted to inhibit cell proliferation, migration, and invasion. IGFBP3 is translocated intracellularly into the nucleus or transported from the extracellular region into the nucleus after synthesis. IGFBP3 activates the THBS1 promoter to secrete THBS1. The secreted THBS1 inhibits angiogenesis. In summary, IGFBP3 regulates THBS1 through THBS1 promoter activation in intracellular and extracellular pathways. The intracellular regulation pathway is the major pathway.

Automatic matches of the figure's words to Homo sapiens gene names (unchecked): IGFBP3, THBS1
